# purR regulon

Organism: Bacillus subtilis 168
Source: SubtiWiki

transcription repressor of the pur operon

Repressed targets (27):
- purA (BSU_40420), adenylosuccinate synthetase
- steT (BSU_12860), serine/ threonine exchanger transporter
- glyA (BSU_36900), serine hydroxymethyltransferase
Operon nusB-folD
  - nusB (BSU_24320), antitermination factor
  - folD (BSU_24310), methylenetetrahydrofolate dehydrogenase (NADP)
- pycA (BSU_14860), pyruvate carboxylase
Operon ispE-purR-yabJ
  - ispE (BSU_00460), 4-diphosphocytidyl-2-C-methyl-D-erythritol kinase
  - purR (BSU_00470), transcription repressor of the pur operon
  - yabJ (BSU_00480), 2-iminobutanoate/2-iminopropanoate deaminase
- guaC (BSU_32130), GMP reductase
Operon xpt-pbuX
  - xpt (BSU_22070), xanthine phosphoribosyltransferase
  - pbuX (BSU_22060), xanthine permease
- pbuO (BSU_29990), unknown
Operon purE-purK-purB-purC-purS-purQ-purL-purF-purM-purN-purH-purD
  - purE (BSU_06420), phosphoribosylaminoimidazole carboxylase (ATP-dependent)
  - purK (BSU_06430), phosphoribosylaminoimidazole carboxylase (ATP-dependent)
  - purB (BSU_06440), adenylsuccinate lyase
  - purC (BSU_06450), phosphoribosylaminoimidazole succinocarboxamide synthase
  - purS (BSU_06460), phosphoribosylformylglycinamidine synthase
  - purQ (BSU_06470), phosphoribosylformylglycinamidine synthase
  - purL (BSU_06480), phosphoribosylformylglycinamidine synthase
  - purF (BSU_06490), glutamine phosphoribosyldiphosphate amidotransferase
  - purM (BSU_06500), phosphoribosylaminoimidazole synthetase
  - purN (BSU_06510), phosphoribosylglycinamide formyltransferase
  - purH (BSU_06520), phosphoribosylaminoimidazole carboxamide formyltransferaseand inosine-monophosphate cyclohydrolase
  - purD (BSU_06530), phosphoribosylglycinamide synthetase
Operon pdxS-pdxT
  - pdxS (BSU_00110), pyridoxal-5-phosphate synthase (synthase domain)
  - pdxT (BSU_00120), pyridoxal-5-phosphate synthase (glutaminase domain)

Targets with no stated sign (1):
- pbuG (BSU_06370), hypoxanthin/ guanine permease: RNA switch

Regulator gene: transcriptional regulator of the purine biosynthesis operon (PurR-pRpp)
Function: regulation of purine biosynthesis
Locus: BSU_00470
